# SSR4
Organism: Homo sapiens

Complexes listed under this subunit:
Translocon-associated protein complex (TRAP complex): SSR4, SSR3 [Compleat; PMID 7916687]
Translocon-associated protein complex: SSR1, SSR2, SSR4, SSR3 [ComplexPortal; PMID 28218252, 36697828, 14755292]